Mycoplasma genitalium G37: enzymatic reactions outside pathways, EC 2.4

Source: MgenCyc

Reactions:
- L-Cysteine [c] + Phosphatidylglycerol (dihexadecanoyl, n-C16:0) [m] => S-diacylglycerol cysteine [c] + hydrogen ion [c] + sn-glycerol-1-phosphate [c] (EC 2.4.99.-; ProLipoproteinDiacylglycerylTransferase)
   enzyme: prolipoprotein diacylglyceryl transferase, encoded by prolipoprotein diacylglyceryl transferase (MG_086); located in m
